PslG (pslG, PA2237)

Organism: Pseudomonas aeruginosa PAO1
Location: Cytoplasmic Membrane
General function: biofilm formation, carbohydrate metabolic process, single-species biofilm formation, extracellular polysaccharide biosynthetic process
Specific function: hydrolase activity, hydrolyzing O-glycosyl compounds